Organism: Pseudomonas aeruginosa PAO1
Location: Unknown
General function: DNA metabolic process, UV protection, DNA repair
Specific function: deoxyribodipyrimidine photo-lyase activity, DNA photolyase activity

Protein: deoxyribodipyrimidine photolyase DNA photolyase (phr, PA4660)